juvenile-hormone esterase
Rhea reaction RHEA:46912

Enzyme classification: EC 3.1.1.59, juvenile-hormone esterase
Equation: juvenile hormone III + H2O = juvenile hormone III carboxylate + methanol + H(+)
Left side:
- juvenile hormone III: CHEBI:27493; formula C16H26O3, charge 0; SMILES COC(=O)/C=C(\C)CC/C=C(\C)CC[C@H]1OC1(C)C
- H2O [water]: CHEBI:15377; formula H2O, charge 0; SMILES O
Right side:
- juvenile hormone III carboxylate: CHEBI:83274; formula C15H23O3, charge -1; SMILES C/C(=C\C(=O)[O-])CC/C=C(\C)CC[C@H]1OC1(C)C
- methanol: CHEBI:17790; formula CH4O, charge 0; SMILES CO
- H(+) [hydron]: CHEBI:15378; formula H, charge 1; SMILES [H+]
Reaction SMILES (left to right): COC(=O)/C=C(\C)CC/C=C(\C)CC[C@H]1OC1(C)C.[H]O[H]>>C/C(=C\C(=O)[O-])CC/C=C(\C)CC[C@H]1OC1(C)C.CO.[H+]
Status: approved, chemically balanced.
Cross-references: MetaCyc JUVENILE-HORMONE-ESTERASE-RXN; KEGG R08149
Comment: Cited by: "Metabolism of juvenile hormone by the epidermis of the tobacco hornworm (Manduca sexta)." Mitsui T., Riddiford L.M., Bellamy G. Insect Biochem. 9:637-643(1979)

Enzymes curated in Swiss-Prot (5 proteins, 4 organisms):
- Manduca sexta (Tobacco hawkmoth) (Tobacco hornworm): Juvenile hormone esterase (P19985; experimental)
- Tribolium castaneum (Red flour beetle): Tcjhe, Juvenile hormone esterase (D6WMZ8; experimental; PMID:20522120)
- Heliothis virescens (Tobacco budworm moth): Juvenile hormone esterase (P12992; by similarity)
- Trichoplusia ni (Cabbage looper): Juvenile hormone esterase, isoform A (P30809; by similarity); Juvenile hormone esterase, isoform B (P30810; by similarity)

Literature: PMID:2254326, PMID:7679289
